MANBA (Homo sapiens): relations recorded in Recon X
These relations were computed from reaction records, so a cited paper may support only one of the underlying steps.

MANBA catalyses a step that follows the step catalysed by MAN2B1 [PMID 8910458, 9384606].
MANBA controls consumption of alpha-D-Manp-(1->4)-beta-D-GlcpNAc [PMID 9384606].
MANBA controls production of D-mannose [PMID 9384606]; aldehydo-N-acetyl-D-glucosamine [PMID 1576208, 9384606, 17420068].